Dichlorvos
Apricaphanius iberus, Comparative Toxicogenomics Database, MeSH D004006

Dichlorvos results in decreased activity of protein:
- ACHE (PMID 18433895)

Interactions in context:
- Dichlorvos inhibits the reaction [ACHE protein results in increased metabolism of Acetylthiocholine] (PMID 18433895)
